Pathway figure: Transcriptional Profiling Suggests That Nevirapine and Ritonavir Cause Drug Induced Liver Injury Through Distinct Mechanisms in Primary Human Hepatocytes
Paper: Transcriptional Profiling Suggests That Nevirapine and Ritonavir Cause Drug Induced Liver Injury Through Distinct Mechanisms in Primary Human Hepatocytes. Terelius Ylva, et al. Chem Biol Interact. ;255:31-44. PMC4889565, F3

Caption: Unbiased analysis of transcriptomics reveals that a 48-hour toxic exposure Nevirapine significantly regulates bile acid synthesis (FDR 0.1, p < 0.05) resulting in increased expression of several key genes. (A) Ingenuity pathway analysis of predicts an increase of bile acids and bile salts suggestive if intracellular accumulation (Inset). A 48-hour toxic exposure to Ritonavir (B) also regulates bile acid synthesis (FDR 0.1, p < 0.01) but downregulates the expression of the same genes with a predicted decrease of bile acids and bile salts. Ritonavir significantly inhibits key efflux transporters like ABCB4 indicating a different mechanism of intracellular bile acid accumulation (Inset).
